Enzyme: Transferred to 5.3.2.8
EC 5.3.3.16
Class: Isomerases > Intramolecular oxidoreductases > Transposing C=C bonds

[Comment]
* Transferred entry: 4-oxalomesaconate tautomerase. Now EC 5.3.2.8, 4-oxalomesaconate tautomerase

[History]
* EC 5.3.3.16 created 2011, modified 2011, deleted 2013
